GPBAR1 (G protein-coupled bile acid receptor 1)
Homo sapiens, PhosphoSitePlus regulatory sites

Protein type: GPCR, family 1; Membrane protein, integral; Membrane protein, multi-pass; Receptor, GPCR
UniProt: Q8TDU6

Modified sites with a known effect (4):
- S310 phosphorylation: WGRASRDsPGPSIAY | function: molecular association, regulation | process: cell growth, induced; apoptosis, inhibited | protein binding: ARRB1 (induced) | PMID 35858343
- S321 phosphorylation: SIAYHPSsQSSVDLD | function: molecular association, regulation | process: cell growth, induced; apoptosis, inhibited | protein binding: ARRB1 (induced) | PMID 35858343
- S323 phosphorylation: AYHPSSQsSVDLDLN | function: molecular association, regulation | process: cell growth, induced; apoptosis, inhibited | protein binding: ARRB1 (induced) | PMID 35858343
- S324 phosphorylation: YHPSSQSsVDLDLN_ | function: molecular association, regulation | process: cell growth, induced; apoptosis, inhibited | protein binding: ARRB1 (induced) | PMID 35858343
